MNXR171405: reaction in the MetaNetX namespace

Reaction: 3alpha,7alpha,12alpha-trihydroxy-5beta-cholestan-26-oyl-CoA (MNXM1103882) + H2O (WATER) = H(+) (MNXM1) + CoA (MNXM727276) + (25R)-3alpha,7alpha,12alpha-trihydroxy-5beta-cholestan-26-oate (MNXM730275)
Mass and charge balanced.

The same reaction in each source database:
- Rhea 59936: 3alpha,7alpha,12alpha-trihydroxy-5beta-cholestan-26-oyl-CoA + H2O = 3alpha,7alpha,12alpha-trihydroxy-5beta-cholestan-26-oate + CoA + H(+)
